# Inner Membrane Transport (SMP0000808, PW000786)

Organism: Escherichia coli
Category: Metabolite Pathway / Metabolic

## Steps
1. Transport: Hydrogen Ion [Periplasmic Space] + Glycine [Periplasmic Space] => Glycine [Cytosol] + Hydrogen Ion [Cytosol]; transporter: D-serine/D-alanine/glycine transporter (cycA)
2. Transport: Hydrogen Ion [Periplasmic Space] + L-Threonine [Periplasmic Space] => L-Threonine [Cytosol] + Hydrogen Ion [Cytosol]; transporter: Threonine/serine transporter tdcC (tdcC)
3. Transport: L-Serine [Periplasmic Space] => L-Serine [Cytosol]; transporter: Serine/threonine transporter sstT (sstT)
4. Transport: Sodium [Periplasmic Space] + L-Serine [Periplasmic Space] => Sodium [Cytosol] + L-Serine [Cytosol]; transporter: Serine/threonine transporter sstT (sstT)
5. Transport: Hydrogen Ion [Periplasmic Space] + L-Serine [Periplasmic Space] => Hydrogen Ion [Cytosol] + L-Serine [Cytosol]; transporter: Serine transporter (sdaC)
6. Transport: Hydrogen Ion [Periplasmic Space] + L-Tryptophan [Periplasmic Space] => L-Tryptophan [Cytosol] + Hydrogen Ion [Cytosol]; transporter: Aromatic amino acid transport protein AroP (aroP)
7. Transport: L-Tyrosine [Periplasmic Space] + Hydrogen Ion [Periplasmic Space] => Hydrogen Ion [Cytosol] + L-Tyrosine [Cytosol]; transporter: Aromatic amino acid transport protein AroP (aroP)
8. Transport: L-Asparagine [Periplasmic Space] + Hydrogen Ion [Periplasmic Space] => L-Asparagine [Cytosol] + Hydrogen Ion [Cytosol]; transporter: L-asparagine permease (ansP)
9. Transport: Hydrogen Ion [Periplasmic Space] + L-Phenylalanine [Periplasmic Space] => L-Phenylalanine [Cytosol] + Hydrogen Ion [Cytosol]; transporter: Aromatic amino acid transport protein AroP (aroP)
10. Transport: L-Phenylalanine [Cytosol] => L-Phenylalanine [Periplasmic Space]; transporter: Uncharacterized protein YbjE (lysO)
11. Transport: α-L-rhamnopyranose [Periplasmic Space] + Hydrogen Ion [Periplasmic Space] => α-L-rhamnopyranose [Cytosol] + Hydrogen Ion [Cytosol]; transporter: L-rhamnose-proton symporter (rhaT)
12. Transport: Hydrogen Ion [Periplasmic Space] + Glycolic acid [Periplasmic Space] => Glycolic acid [Cytosol] + Hydrogen Ion [Cytosol]; transporter: Glycolate permease glcA (glcA)
13. Transport: Glycolic acid [Periplasmic Space] => Glycolic acid [Cytosol]; transporter: acetate / glycolate transporter (actP)
14. Transport: Hydrogen Ion [Periplasmic Space] + α-Lactose [Periplasmic Space] => Hydrogen Ion [Cytosol] + α-Lactose [Cytosol]; transporter: Lactose permease (lacY)
15. Transport: Galactonic acid [Periplasmic Space] + Hydrogen Ion [Periplasmic Space] => Hydrogen Ion [Cytosol] + Galactonic acid [Cytosol]; transporter: D-galactonate transporter (dgoT)
16. Transport: (S)-(+)-allantoin [Periplasmic Space] => (S)-(+)-allantoin [Cytosol]; transporter: Putative allantoin permease (allW)
17. Transport: Sodium [Periplasmic Space] + L-Glutamic acid [Periplasmic Space] => Sodium [Cytosol] + L-Glutamic acid [Cytosol]; transporter: Sodium/glutamate symport carrier protein (gltS)
18. Transport: (2R,4S)-2-methyl-2,3,3,4-tetrahydroxytetrahydrofuran [Cytosol] => (2R,4S)-2-methyl-2,3,3,4-tetrahydroxytetrahydrofuran [Periplasmic Space]; transporter: AI-2 transport protein TqsA (tqsA)
19. Transport: L-Alanine [Extracellular Space] + Hydrogen Ion [Extracellular Space] => L-Alanine [Periplasmic Space] + Hydrogen Ion [Periplasmic Space]; transporter: D-serine/D-alanine/glycine transporter (cycA)
20. Transport: Hydrogen Ion [Periplasmic Space] + β-D-Galactose [Periplasmic Space] => Hydrogen Ion [Cytosol] + β-D-Galactose [Cytosol]; transporter: Galactose-proton symporter (galP)
21. Transport: Cadaverine [Periplasmic Space] + L-Lysine [Cytosol] => Cadaverine [Cytosol] + L-Lysine [Periplasmic Space]; transporter: Probable cadaverine/lysine antiporter (cadB)
22. Transport: L-Lysine [Periplasmic Space] => L-Lysine [Cytosol]; transporter: Probable cadaverine/lysine antiporter (cadB)
23. Zinc [Cytosol] + Adenosine triphosphate [Cytosol] + Water [Cytosol] => Adenosine diphosphate + Phosphate [Cytosol] + Hydrogen Ion [Cytosol] + Zinc [Periplasmic Space]; catalysed by Lead, cadmium, zinc and mercury-transporting ATPase (zntA) in Inner Membrane; EC 3.6.3.3
24. 3-Aminopropylphosphonate [Periplasmic Space] + Adenosine triphosphate [Cytosol] + Water [Cytosol] => 3-Aminopropylphosphonate [Cytosol] + Adenosine diphosphate [Cytosol] + Phosphate [Cytosol] + Hydrogen Ion [Cytosol]; catalysed by phosphonate ABC transporter (phnE, phnC, phnD) in Inner Membrane
25. Homocarnosine [Periplasmic Space] + Adenosine triphosphate [Cytosol] + Water [Cytosol] => Homocarnosine [Cytosol] + Adenosine diphosphate [Cytosol] + Phosphate [Cytosol] + Hydrogen Ion [Cytosol]; catalysed by dipeptide ABC transporter (dppD, dppF, dppC, dppA, dppB) in Inner Membrane
26. Transport: Selenic acid [Periplasmic Space] + Selenite [Periplasmic Space] => Selenic acid [Cytosol] + Selenite [Cytosol]; transporter: Selenite/selenate symporter (cysA, cysU, cysW)
27. Transport: Diadenosine triphosphate [Periplasmic Space] + Hydrogen Ion [Periplasmic Space] => Hydrogen Ion [Cytosol] + Diadenosine triphosphate [Cytosol]; transporter: Nucleoside permease nupG (nupG)
28. Transport: Hydrogen Ion [Periplasmic Space] + Deoxycholic acid [Cytosol] => Deoxycholic acid [Periplasmic Space] + Hydrogen Ion [Cytosol]; transporter: multidrug efflux transporter / bile salt:H+ antiporter / Na+:H+ antiporter / K+:H+ antiporter (mdtM)
29. Transport: Melibiose [Periplasmic Space] + Lithium [Periplasmic Space] => Lithium [Cytosol] + Melibiose [Cytosol]; transporter: Melibiose carrier protein (melB)
30. Transport: Melibiose [Periplasmic Space] + Sodium [Periplasmic Space] => Sodium [Cytosol] + Melibiose [Cytosol]; transporter: Melibiose carrier protein (melB)
31. Transport: Melibiose [Periplasmic Space] + Hydrogen Ion [Periplasmic Space] => Hydrogen Ion [Cytosol] + Melibiose [Cytosol]; transporter: Melibiose carrier protein (melB)
32. Transport: Sulfate [Periplasmic Space] + Hydrogen Ion [Periplasmic Space] => Hydrogen Ion [Cytosol] + Sulfate [Cytosol]; transporter: sulfate:H+ symporter (cysZ)
33. Transport: Ferric enterobactin [Periplasmic Space] => Ferric enterobactin [Cytosol]; transporter: ferric enterobactin ABC transporter (fepG, fepC, fepB, fepD)
34. Transport: enterobactin [Cytosol] => enterobactin [Periplasmic Space]; transporter: Enterobactin exporter entS (entS)
35. Transport: Phosphate [Cytosol] + Glycerol 3-phosphate [Periplasmic Space] => Phosphate [Periplasmic Space] + Glycerol 3-phosphate [Cytosol]; transporter: Glycerol-3-phosphate transporter (glpT)
36. Transport: Taurine [Periplasmic Space] => Taurine [Cytosol]; transporter: taurine ABC transporter (tauA, tauB, tauC)
37. Transport: ditrans,octacis-undecaprenyldiphospho-N-acetyl-(N-acetylglucosaminyl)muramoyl-L-alanyl-γ-D-glutamyl-meso-2,6-diaminopimeloyl-D-alanyl-D-alanine [Cytosol] => ditrans,octacis-undecaprenyldiphospho-N-acetyl-(N-acetylglucosaminyl)muramoyl-L-alanyl-γ-D-glutamyl-meso-2,6-diaminopimeloyl-D-alanyl-D-alanine [Periplasmic Space]; transporter: lipid II flippase (murJ)
38. Transport: D-phenylalanine [Cytosol] => D-phenylalanine [Periplasmic Space]; transporter: Inner membrane protein yddG (yddG)
39. Transport: Hydrogen Ion [Periplasmic Space] + D-fructuronate [Periplasmic Space] => Hydrogen Ion [Cytosol] + D-fructuronate [Cytosol]; transporter: High-affinity gluconate transporter (gntP)
40. Transport: Glycerol [Periplasmic Space] => Glycerol [Cytosol]; transporter: glycerol channel GlpF (glpF)
41. Transport: D-Alanine [Periplasmic Space] + Hydrogen Ion [Periplasmic Space] => D-Alanine [Cytosol] + Hydrogen Ion [Cytosol]; transporter: D-serine/D-alanine/glycine transporter (cycA)
42. Transport: 2-Keto-3-deoxy-D-gluconic acid [Periplasmic Space] + Hydrogen Ion [Periplasmic Space] => Hydrogen Ion [Cytosol] + 2-Keto-3-deoxy-D-gluconic acid [Cytosol]; transporter: 2-keto-3-deoxygluconate permease (kdgT)
43. Transport: Propionic acid [Periplasmic Space] => Propionic acid [Cytosol]; transporter: Sodium/proline symporter (putP)
44. Transport: cis-Vaccenic acid [Periplasmic Space] => cis-Vaccenic acid [Cytosol]
45. Transport: β-D-Glucose 6-phosphate [Periplasmic Space] + Phosphate [Cytosol] => Phosphate [Periplasmic Space] + β-D-Glucose 6-phosphate [Cytosol]; transporter: Hexose phosphate transport protein (uhpT)
46. Transport: Phosphate [Cytosol] + β-D-fructofuranose 6-phosphate [Periplasmic Space] => Phosphate [Periplasmic Space] + β-D-fructofuranose 6-phosphate [Cytosol]; transporter: Hexose phosphate transport protein (uhpT)
47. Transport: Palmitoleic acid [Periplasmic Space] => Palmitoleic acid [Cytosol]
48. Transport: D-Glucose [Periplasmic Space] => D-Glucose [Cytosol]; transporter: PTS system maltose- and glucose-specific EIICB component (malX)
49. Transport: Hydrogen Ion [Periplasmic Space] + L-Malic acid [Periplasmic Space] => Hydrogen Ion [Cytosol] + L-Malic acid [Cytosol]; transporter: Aerobic C4-dicarboxylate transport protein (dctA)
50. 2-Deoxyglucose [Periplasmic Space] + HPr - phosphorylated [Cytosol] => 2-Deoxy-D-glucose 6-phosphate [Cytosol] + HPr [Cytosol]; catalysed by mannose PTS permease (manY, manZ, manX) in Inner Membrane
51. 2(α-D-Mannosyl)-D-glycerate [Periplasmic Space] + HPr - phosphorylated [Cytosol] => 2(α-D-Mannosyl-6-phosphate)-D-glycerate [Cytosol] + HPr [Cytosol]; catalysed by 2-O-α-mannosyl-D-glycerate PTS permease (mngR) in Inner Membrane
52. N-Acetyl-D-glucosamine [Periplasmic Space] + HPr - phosphorylated [Cytosol] => N-Acetyl-D-Glucosamine 6-Phosphate [Cytosol] + HPr [Cytosol]; catalysed by N-acetylglucosamine PTS permease (nagE) in Inner Membrane; EC 2.7.1.69
53. Transport: Succinic acid [Cytosol] + L-Malic acid [Periplasmic Space] => Succinic acid [Periplasmic Space] + L-Malic acid [Cytosol]; transporter: dicarboxylate transporter (dcuC, dcuB, dcuA)
54. Transport: Tartaric acid [Periplasmic Space] + Succinic acid [Cytosol] => Tartaric acid [Cytosol] + Succinic acid [Periplasmic Space]; transporter: L-tartrate/succinate antiporter (ttdT)
55. Fumaric acid [Cytosol] + 2 Hydrogen Ion [Cytosol] + "a menaquinol" [Inner Membrane] => Succinic acid [Cytosol] + "a menaquinone" [Inner Membrane]; catalysed by fumarate reductase (frdA, frdD, frdC, frdB) in Inner Membrane; EC 1.3.5.4
56. "a menaquinone" [Inner Membrane] + 4 Hydrogen Ion [Cytosol] + NADH [Cytosol] + 2 Hydrogen Ion [Cytosol] => "a menaquinol" [Inner Membrane] + 4 Hydrogen Ion [Periplasmic Space] + NAD [Cytosol] + Hydrogen Ion [Cytoplasm]; catalysed by NADH:quinone oxidoreductase I (nuoA, nuoF, nuoL, nuoE, nuoN, nuoK, nuoI, nuoM, nuoG, nuoC, nuoB, nuoH, nuoJ) in Inner Membrane; EC 1.6.99.5

## Proteins
Taurine import ATP-binding protein TauB (tauB, Q47538); Probable cadaverine/lysine antiporter (cadB, P0AAE8); Lead, cadmium, zinc and mercury-transporting ATPase (zntA, P37617); multidrug efflux transporter / bile salt:H+ antiporter / Na+:H+ antiporter / K+:H+ antiporter (mdtM, P39386); 2-O-α-mannosyl-D-glycerate PTS permease (mngR, P13669); Ferrienterobactin-binding periplasmic protein (fepB, P0AEL6); Sulfate/thiosulfate import ATP-binding protein cysA (cysA, P16676); Dipeptide transport ATP-binding protein dppD (dppD, P0AAG0); Phosphocarrier protein HPr (ptsH, P0AA04); PTS system maltose- and glucose-specific EIICB component (malX, P19642); AI-2 transport protein TqsA (tqsA, P0AFS5); Taurine-binding periplasmic protein (tauA, Q47537); Lactose permease (lacY, P02920); Serine transporter (sdaC, P0AAD6); Anaerobic C4-dicarboxylate transporter dcuA (dcuA, P0ABN5); Dipeptide transport system permease protein dppC (dppC, P0AEG1); Dipeptide transport system permease protein dppB (dppB, P0AEF8); Sulfate transport system permease protein cysW (cysW, P0AEB0); Sodium/glutamate symport carrier protein (gltS, P0AER8); Inner membrane protein yddG (yddG, P46136); Dipeptide transport ATP-binding protein dppF (dppF, P37313); Nucleoside permease nupG (nupG, P0AFF4); Ferric enterobactin transport system permease protein fepD (fepD, P23876); Sulfate transport system permease protein cysT (cysU, P16701); Putative phosphonates transport system permease protein phnE (phnE, P16683); Aromatic amino acid transport protein AroP (aroP, P15993); Fumarate reductase flavoprotein subunit (frdA, P00363); Serine/threonine transporter sstT (sstT, P0AGE5); L-tartrate/succinate antiporter (ttdT, Q8XBK4); Cation/acetate symporter ActP (actP, B1XCV3); Threonine/serine transporter tdcC (tdcC, B1XGT1); NADH-quinone oxidoreductase subunit F (nuoF, P31979); Phosphonates import ATP-binding protein PhnC (phnC, P16677); NADH-quinone oxidoreductase subunit L (nuoL, P33607); NADH-quinone oxidoreductase subunit G (nuoG, P33602); NADH-quinone oxidoreductase subunit C/D (nuoC, P33599); sulfate:H+ symporter (cysZ, P0A6J3); Periplasmic dipeptide transport protein (dppA, P23847); Fumarate reductase iron-sulfur subunit (frdB, P0AC47); PTS system mannose-specific EIIAB component (manX, P69797); Phosphonates-binding periplasmic protein (phnD, P16682); Aerobic C4-dicarboxylate transport protein (dctA, P0A830); Glycerol uptake facilitator protein (glpF, P0AER0); Ferric enterobactin transport system permease protein fepG (fepG, P23877); NADH-quinone oxidoreductase subunit B (nuoB, P0AFC7); 2-keto-3-deoxygluconate permease (kdgT, P0A712); NADH-quinone oxidoreductase subunit A (nuoA, P0AFC3); NADH-quinone oxidoreductase subunit K (nuoK, P0AFE4); NADH-quinone oxidoreductase subunit J (nuoJ, P0AFE0); NADH-quinone oxidoreductase subunit I (nuoI, P0AFD6); NADH-quinone oxidoreductase subunit H (nuoH, P0AFD4); NADH-quinone oxidoreductase subunit E (nuoE, P0AFD1); NADH-quinone oxidoreductase subunit N (nuoN, P0AFF0); NADH-quinone oxidoreductase subunit M (nuoM, P0AFE8); Enterobactin exporter entS (entS, P24077); Mannose permease IID component (manZ, P69805); Mannose permease IIC component (manY, P69801); L-rhamnose-proton symporter (rhaT, P27125); Putative allantoin permease (allW, P75712); Hexose phosphate transport protein (uhpT, P0AGC0); Taurine transport system permease protein tauC (tauC, Q47539); Glycolate permease glcA (glcA, Q46839); L-asparagine permease (ansP, P77610); Fumarate reductase subunit D (frdD, P0A8Q3); Fumarate reductase subunit C (frdC, P0A8Q0); PTS system N-acetylglucosamine-specific EIICBA component (nagE, P09323); D-galactonate transporter (dgoT, P0AA76); Anaerobic C4-dicarboxylate transporter dcuC (dcuC, P0ABP4); Anaerobic C4-dicarboxylate transporter dcuB (dcuB, P0ABP1); D-serine/D-alanine/glycine transporter (cycA, P0AAE1); High-affinity gluconate transporter (gntP, P0AC95); Glycerol-3-phosphate transporter (glpT, P08194); Galactose-proton symporter (galP, P0AEP1); lipid II flippase (murJ, P0AF16); Melibiose carrier protein (melB, P02921); Uncharacterized protein YbjE (lysO, P75826); Sodium/proline symporter (putP, P07117); Ferric enterobactin transport ATP-binding protein fepC (fepC, P23878)

## Metabolites
"a menaquinol"; "a menaquinone"; (2R,4S)-2-methyl-2,3,3,4-tetrahydroxytetrahydrofuran; (S)-(+)-allantoin; 2(α-D-Mannosyl)-D-glycerate; 2(α-D-Mannosyl-6-phosphate)-D-glycerate; 2-Deoxy-D-glucose 6-phosphate; 2-Deoxyglucose; 2-Keto-3-deoxy-D-gluconic acid; 3-Aminopropylphosphonate; Adenosine diphosphate; Adenosine triphosphate; Cadaverine; D-Alanine; D-Glucose; D-fructuronate; D-phenylalanine; Deoxycholic acid; Diadenosine triphosphate; Ferric enterobactin; Fumaric acid; Galactonic acid; Glycerol; Glycerol 3-phosphate; Glycine; Glycolic acid; Homocarnosine; Hydrogen Ion; L-Alanine; L-Asparagine; L-Glutamic acid; L-Lysine; L-Malic acid; L-Phenylalanine; L-Serine; L-Threonine; L-Tryptophan; L-Tyrosine; Lithium; Melibiose; N-Acetyl-D-Glucosamine 6-Phosphate; N-Acetyl-D-glucosamine; NAD; NADH; Palmitoleic acid; Phosphate; Propionic acid; Selenic acid; Selenite; Sodium; Succinic acid; Sulfate; Tartaric acid; Taurine; Water; Zinc; cis-Vaccenic acid; ditrans,octacis-undecaprenyldiphospho-N-acetyl-(N-acetylglucosaminyl)muramoyl-L-alanyl-γ-D-glutamyl-meso-2,6-diaminopimeloyl-D-alanyl-D-alanine; enterobactin; α-L-rhamnopyranose; α-Lactose; β-D-Galactose; β-D-Glucose 6-phosphate; β-D-fructofuranose 6-phosphate

## Description
This pathway is a compilation of Escherichia coli inner membrane transport complexes that transport compounds from the periplasmic space into the cytosol. Many compound classes are carried by these inner membrane transport complexes including sugars, amino acids, and lipids.

## References
PMID 16153172, PMID 2408019, PMID 9150230, PMID 8202364, PMID 18245285, PMID 11206551, PMID 11258796, PMID 1370290, PMID 1556085, PMID 7610040, PMID 9097039, PMID 9278503, PMID 16738553, PMID 10601204, PMID 7578103, PMID 6444453, PMID 1551902, PMID 1339463, PMID 8757746